Pathway figure: Genetic Polymorphisms in Inflammation Pathway Genes and Prostate Cancer Risk
Paper: Genetic Polymorphisms in Inflammation Pathway Genes and Prostate Cancer Risk. Erika M. Kwon, et al. Cancer Epidemiol Biomarkers Prev. ;20(5):923-933. PMC3140053, F1
Text mining of the figure suggests these Homo sapiens genes: IL6, IL6ST, MT-CO2, STAT3, TNF, CXCL12, IL10, CXCR4

Caption: Selected genes involved in inflammation (1) increase formation of DNA and protein-damaging reactive oxygen species (ROS), and (2) inhibit apoptosis while (3) simultaneously promoting increased cellular proliferation in a reactive molecular environment. This increases survival and growth of damaged or mutation-bearing cells that may initiate carcinogenesis. Other gene products promote the nascent cancer by stimulating angiogenesis, progression to androgen independence and metastasis.
